EC 2.4.2.20: dioxotetrahydropyrimidine phosphoribosyltransferase (BRENDA)
Synonyms: 2,4-dioxotetrahydropyrimidine-nucleotide:pyrophosphate phospho-alpha-D-ribosyltransferase, dioxotetrahydropyrimidine phosphoribosyl transferase, dioxotetrahydropyrimidine ribonucleotide pyrophosphorylase, dioxotetrahydropyrimidine-ribonucleotide pyrophosphorylase, phosphoribosyltransferase, dioxotetrahydropyrimidine, uracil pyrophosphorylase

Protein:
- Bos taurus [Hatfield 1964]

Substrates and products:
- enzyme also synthesizes a number of pyrimidine ribonucleotides from the corresponding base, e.g. uracil, orotic acid, thymine, 6-azathymine, 6-azauracil, 5-fluorouracil or 5-iodouracil and diphosphorylribose phosphate; Bos taurus [Hatfield 1964]
- uric acid + 5-phospho-alpha-D-ribose 1-diphosphate -> 3-ribosyluric acid 5'-phosphate + diphosphate; Bos taurus [Hatfield 1964]
- xanthine + 5-phospho-alpha-D-ribose 1-diphosphate -> 3-ribosylxanthine 5'-phosphate + diphosphate; Bos taurus [Hatfield 1964]

Metals and ions:
- Mg2+ (required at 2 mM or higher for maximal activity); Bos taurus [Hatfield 1964]

Inhibitors (-):
- 3-ribosylxanthine 5'-phosphate (xanthine and uracil pyrophosphorylase); Bos taurus [Hatfield 1964]
- UMP (xanthine and uracil pyrophosphorylase); Bos taurus [Hatfield 1964]

Specific activity:
- 0.497 µmol/min/mg; Bos taurus [Hatfield 1964]

Source tissue:
- erythrocyte; Bos taurus [Hatfield 1964]

pH optimum:
- 6 (for uric acid reaction); Bos taurus [Hatfield 1964]
- 7.6-8.6 (for xanthine reaction); Bos taurus [Hatfield 1964]
- 8-9.2 (for orotic acid reaction); Bos taurus [Hatfield 1964]
- 9.5 (for uracil reaction); Bos taurus [Hatfield 1964]

Temperature optimum:
- 37 °C (assay at); Bos taurus [Hatfield 1964]

Thermal stability:
- 50 °C (pH 6.0, 40 min, 12-22% loss of activity); Bos taurus [Hatfield 1964]

Purification:
- purified 5400fold, ammonium sulfate fractionation, chromatography on DEAE-cellulose, treatment with Alumina CY Gel, calcium phosphate gel adsorption and elution and purification with hydroxylapatite; Bos taurus [Hatfield 1964]

References:
[Hatfield 1964] Hatfield, D.; Wyngaarden, J.B. 3-Ribosylpurines. I.Synthesis of (3-ribosyluric acid) 5phosphate and (3-ribosylxanthine) 5phosphate by a pyrimidine ribonucleotide pyrophosphorylase (1964), J. Biol. Chem., 239, 2580-2586.